# NHLRC1 mutation
KEGG variant 378884v1, Homo sapiens
Type: Loss of function
Gene: NHLRC1  NHL repeat containing E3 ubiquitin protein ligase 1

Variations
mutations; OmimVar: 608072

Networks
Autophagy (nt06532)

Diseases
Progressive myoclonic epilepsy (H00810)

References
Nitschke F et al. Lafora disease - from pathogenesis to treatment strategies. Nat Rev Neurol 14:606-617 (2018) doi:10.1038/s41582-018-0057-0
Zatyka M et al. Autophagy in Rare (NonLysosomal) Neurodegenerative Diseases. J Mol Biol 432:2735-2753 (2020) doi:10.1016/j.jmb.2020.02.012
